UMOD: innate immunity interactions
Curated in InnateDB. Organism: Homo sapiens.

- UMOD physically interacts with IL1B (physical interaction; IL1B dna). affinity chromatography technology, PMID 9099704